Tpk2p phosphorylates Jhd2p, to inhibit H3K4me3 in response to glucose
Organism: Saccharomyces cerevisiae S288C
Type: Gene Ontology causal activity model

Activities:
1. cAMP-dependent protein kinase activity, enabled by TPK2 [direct assay, mutant phenotype: PMID 36167807]
   input: JHD2 [PMID 36167807]
   part of: obsolete negative regulation of histone H3-K4 trimethylation (part of cellular response to glucose stimulus) [PMID 36167807]

Gene products: JHD2, TPK2